E 4031
Mus musculus, Comparative Toxicogenomics Database, MeSH C063968

Interactions in context:
- CYP19A1 gene mutant form results in decreased susceptibility to E 4031 (PMID 25972195)
